Variant: HAMP mutation
KEGG variant 57817v1, Homo sapiens
Type: Loss of function
Gene: HAMP  hepcidin preproprotein

## Variations
- mutations; OmimVar: 606464

## Networks
- TGFB signaling (nt06507)

## Diseases
- Hemochromatosis (H00211)

## References
- Pantopoulos K. Inherited Disorders of Iron Overload. Front Nutr 5:103 (2018) doi:10.3389/fnut.2018.00103
